Organism: Homo sapiens

Regulation collected from pathway and interaction resources:
1. AR (Androgen receptor) regulates transcription of [this gene product] [HTRIdb; PMID 20610535]
2. FOXP3 (Forkhead box protein P3) regulates transcription of [this gene product] [HTRIdb; PMID 20554955]

Intercellular roles and location: intracellular

Target: WDFY1
Identifier: Q8IWB7
Protein name: WD repeat and FYVE domain-containing protein 1